Reaction: ethanol (MNXM1108092) + N-acetyl-L-tyrosine (MNXM63521) = ethyl N-acetyl-L-tyrosinate (MNXM52781) + H2O (WATER)
Mass and charge balanced.

The same reaction in each source database:
- SABIO-RK: H2O + Ac-Tyr-OEt = Ethanol + N-Acetyl-L-tyrosine

Names: subtilisin
EC numbers: 3.4.21; 3.4.21.62 (subtilisin)
Source identifiers: SABIO-RK 13585
MetaNetX MNXR132155
